Organism: Homo sapiens

Regulation collected from pathway and interaction resources:
- LAG3 (Lymphocyte activation gene 3 protein) inhibits [this complex] [SIGNOR; PMID 35413245]

Target: CHEBI:166824+CHEBI:53000+HLA-DQA2+HLA-DRB4
Identifier: complex of CHEBI:166824_CHEBI:53000_P01906_P13762